NAD(+) biosynthesis in Streptococcus suis (strain 98HAH33)

Class: Cofactor biosynthesis

Sub-pathway: NAD(+) from deamido-NAD(+) (ammonia route)
Step 1 of 1: NH(3)-dependent NAD(+) synthetase, gene nadE (SSU98_1684), UniProt A4W3A3, EC 6.3.1.5
  deamido-NAD(+) + NH4(+) + ATP = AMP + diphosphate + NAD(+) + H(+) [RHEA:21188]
  Function: Catalyzes the ATP-dependent amidation of deamido-NAD to form NAD. Uses ammonia as a nitrogen source.
  Evidence for the pathway: by sequence model
